Pathway figure: Enzymatic sources of ROS, their effects and pharmacological modulation
Paper: Good Stress, Bad Stress—The Delicate Balance in the Vasculature. Kirstin Wingler, et al. Dtsch Arztebl Int. 2009 Oct;106(42):677-684. PMC2780706, Figure 2

Caption: Enzymatic sources of ROS, their effects and pharmacological modulation. NO synthases (NOS) generate nitric oxide (NO) from the amino acid arginine. NO activates soluble guanylate cyclase (sGC), which mediates its protective effects. sGC generates the second messenger cyclic GMP (cGMP). The phosphorylation of the cGMP dependent protein kinase substrate vasodilator stimulated phosphoprotein (VASP) is a biomarker for this signaling pathway. Angiotensin II (Ang II) induces oxidative stress by activating NADPH oxidases (NOX). ROS generated by NOX result, among others, in accumulation of the arginine derivate asymmetric dimethyl arginine (ADMA), an endogenous inhibitor of NOS. Furthermore, NOS is oxidized and “uncoupled” by ROS. Uncoupled NOS generates ROS instead of NO. Additionally, ROS oxidize the NO receptor sGC (ox sGC). In this process, the heme group of the sGC is oxidized first, and in a second step this group is then released from sGC resulting in heme free (apo-)sGC, which cannot be activated by NO. Apo-sGC can be reactivated by sGC activators. sGC stimulators affect non-oxidized sGC. They allow maximum sGC activity even in the presence of reduced NO concentrations. Red indicates disease promoting proteins or compounds; green, protective factors; arrows, reactions or transformations; arrows with +, stimulation or activation; a line with a rectangle, inhibition; a box indicates a protein—for example, and enzyme or a receptor. The processes within the grey area occur in the body endogenously; the ones outside thee grey area indicate exogenous factors or drugs.
